(GlcN)2 (Man)1
KEGG glycan G07504

Properties
Mass: 502.5
Composition: (GlcN)2 (Man)1

Cross-references
CCSD
GlyTouCan: G08074EX
JCGGDB: JCGG-STR013254
